2beta-carbomethoxy-3beta-(4-iodophenyl)tropane
Homo sapiens, Comparative Toxicogenomics Database, MeSH C069723

Interactions in context:
- 2beta-carbomethoxy-3beta-(4-iodophenyl)tropane binds to and results in decreased activity of SLC6A3 protein (PMID 20969853)
- Melitten inhibits the reaction [2beta-carbomethoxy-3beta-(4-iodophenyl)tropane binds to SLC6A3 protein] (PMID 20969853)
- 2beta-carbomethoxy-3beta-(4-iodophenyl)tropane binds to and results in decreased activity of SLC6A4 protein (PMID 16272152)
